8-(N,N-diethylamino)octyl-3,4,5-trimethoxybenzoate
Homo sapiens, Comparative Toxicogenomics Database, MeSH C006014

Interactions in context:
- 8-(N,N-diethylamino)octyl-3,4,5-trimethoxybenzoate inhibits the reaction [Benzo(a)pyrene results in increased expression of CYP1B1 mRNA] (PMID 22167199)
- 8-(N,N-diethylamino)octyl-3,4,5-trimethoxybenzoate inhibits the reaction [bisperoxovanadium results in increased expression of PTGS2 mRNA] (PMID 12493747)

Effects on cell and tissue processes:
- 8-(N,N-diethylamino)octyl-3,4,5-trimethoxybenzoate inhibits the reaction [Glyburide results in increased calcium-mediated signaling], in Hep G2 Cells (PMID 10441486)
- [8-(N,N-diethylamino)octyl-3,4,5-trimethoxybenzoate results in decreased monoatomic ion transport] which results in increased cell differentiation, in Cell Line, Tumor (PMID 7598686)
- [8-(N,N-diethylamino)octyl-3,4,5-trimethoxybenzoate results in decreased monoatomic ion transport] which results in decreased cell population proliferation, in Cell Line, Tumor (PMID 7598686)
- 8-(N,N-diethylamino)octyl-3,4,5-trimethoxybenzoate results in decreased monoatomic ion transport, in Cell Line, Tumor (PMID 7598686)
- 8-(N,N-diethylamino)octyl-3,4,5-trimethoxybenzoate inhibits the reaction [Tetradecanoylphorbol Acetate results in increased reactive oxygen species biosynthetic process], in Endothelial Cells (PMID 10865939)
